17beta,19-dihydroxy-3-oxo-5alpha-androstanone (cpd37667) in ModelSEED biochemistry

formula C19H30O3, charge 0; SMILES C[C@]12CC[C@H]3[C@@H](CC[C@H]4CC(=O)CC[C@@]43CO)[C@@H]1CC[C@@H]2O; InChIKey ZCXLTIZTHGOSFH-GLOHGQAKSA-N

Synonyms: (5alpha,17beta)-17,19-dihydroxyandrostan-3-one; 17-Hydroxyandrostan-19-ol-3-one; 17beta,19-dihydroxy-5alpha-androstan-3-one; 19-hydroxydihydrotestosterone; 5alpha-Androstane-17beta,19-diol-3-one

ChEBI 137031

Formed in:
- O2 + Androstanolone + reduced [NADPH--hemoprotein reductase] <=> H2O + H+ + 17beta,19-dihydroxy-3-oxo-5alpha-androstanone + oxidized [NADPH--hemoprotein reductase] (rxn53445)
Consumed in:
- O2 + 17beta,19-dihydroxy-3-oxo-5alpha-androstanone + reduced [NADPH--hemoprotein reductase] <=> 2 H2O + H+ + 17beta-hydroxy-3,19-dioxo-5alpha-androstanone + oxidized [NADPH--hemoprotein reductase] (rxn53446)